Bordbar2011_TissueSpecific-Hepatocyte_MetabolicNetwork (BioModels MODEL1111070001): Transport, Extracellular
Organism: Homo sapiens
69 reactions and 88 genes.

1. acetoacetate transport via proton symport, blood (ACACt2b)
   Acetoacetate [blood] + H+ [blood] <-> Acetoacetate [cytoplasm] + H+ [cytoplasm]
   Genes: NM_003051.3 or NM_004696.1 or NM_001042423.1 or NM_001042422.1 or NM_004207.1 or NM_004694.2 or NM_004731.3 or NM_013356.1 or NM_004695.2

2. acetate transport in/out via proton symport (ACt6bl)
   Acetate [blood] + H+ [blood] <-> Acetate [cytoplasm] + H+ [cytoplasm]
   Genes: NM_003051.3 or NM_004696.1 or NM_001042423.1 or NM_001042422.1 or NM_004207.1 or NM_004694.2 or NM_004731.3 or NM_013356.1 or NM_004695.2

3. fatty acid transport via diffusion, blood (ADRNtb)
   ocosatetraenoate (C22:4, n-6) [blood] <-> ocosatetraenoate (C22:4, n-6) [cytoplasm]

4. Alanine-Sodium symporter, blood (ALAt4rb)
   L-Alanine [blood] + Sodium [blood] <-> L-Alanine [cytoplasm] + Sodium [cytoplasm]
   Genes: NM_003038.2 or NM_018018.2 or NM_005628.1

5. Arginine transport, blood (ARGtrb)
   L-Arginine [blood] <-> L-Arginine [cytoplasm]
   Genes: NM_012244.2 or NM_001048164.1 or NM_001126106.1 or NM_182728.1 or NM_003982.3 or NM_003486.5 or NM_001126105.1 or NM_018018.2 or NM_001008539.1 or NM_003046.2 or NM_003045.3 or NM_032803.3

6. L-asparagine transport in via sodium symport, blood (ASNt4rb)
   L-Asparagine [blood] + Sodium [blood] <-> L-Asparagine [cytoplasm] + Sodium [cytoplasm]
   Genes: NM_007231.1 or NM_018976.3 or NM_001077484.1 or NM_018018.2 or NM_030674.2

7. L-aspartate transport, blood (ASPt4rb)
   L-Aspartate [blood] + Sodium [blood] <-> L-Aspartate [cytoplasm] + Sodium [cytoplasm]
   Genes: NM_004170.4 or NM_004171.2 or NM_004172.3 or NM_005071.1

8. cholesterol ester transport, blood, hepatocyte (CHOLSEtb_Hsa_Hep)
   Cholesterol ester, hepatocyte [cytoplasm] <-> Cholesterol ester, hepatocyte [blood]

9. Choline transport, blood (CHOLtb)
   Choline [blood] <-> Choline [cytoplasm]
   Genes: NM_020428.2 or NM_001114106.1 or NM_080546.2 or NM_152369.2 or NM_025257.1

10. CO2 transport out via diffusion (CO2tb)
   CO2 [blood] <-> CO2 [cytoplasm]

11. L-cysteine reversible transport via sodium symport, reversible, blood (CYSt4rb)
   L-Cysteine [blood] + Sodium [blood] <-> L-Cysteine [cytoplasm] + Sodium [cytoplasm]
   Genes: NM_007231.1 or NM_005628.1 or NM_018018.2 or NM_003038.2

12. D-lactate transport via proton symport, blood (D_LACt2b)
   H+ [blood] + D-Lactate [blood] <-> H+ [cytoplasm] + D-Lactate [cytoplasm]
   Genes: NM_004207.1 or NM_003051.3 or NM_004696.1 or NM_001042422.1 or NM_001042423.1 or NM_004694.2 or NM_004731.3 or NM_013356.1 or NM_004695.2

13. docosahexaenoate (C22:6, n-3) transport (DCSHEA3tb)
   docosahexaenoate (C22:6, n-3) [blood] <-> docosahexaenoate (C22:6, n-3) [cytoplasm]

14. Docosapentaenoate (C22:5, n-3) (DCSPEA3tb)
   docosapentaenoate (C22:5, n-3) [blood] <-> docosapentaenoate (C22:5, n-3) [cytoplasm]

15. Docosapentaenoate (C22:5, n-6) transport (DCSPEA6tb)
   docosapentaenoate (C22:5, n-6) [blood] <-> docosapentaenoate (C22:5, n-6) [cytoplasm]

16. dodecanoate (C12:0) mammalian cell transport (DDCAtb)
   dodecanoate (C12:0) [cytoplasm] <-> dodecanoate (C12:0) [blood]

17. eicosenoate (C20:1, n-9) transport (ECSEA9tb)
   eicosenoate (C20:1, n-9) [cytoplasm] <-> eicosenoate (C20:1, n-9) [blood]

18. eicosanoate transport (n-C20:0), cytosol to blood (ECSFAtb)
   Eicosanoate (n-C20:0) [blood] <-> Eicosanoate (n-C20:0) [cytoplasm]

19. Eicosapentaenoate (C20:5, n-3)  transport (ECSPEA3tb)
   eicosapentaenoate (C20:5, n-3) [blood] <-> eicosapentaenoate (C20:5, n-3) [cytoplasm]

20. Eicosatrienoate (C20:3, n-6)  transport (ECSTEA6tb)
   eicosatrienoate (C20:3, n-6) [blood] <-> eicosatrienoate (C20:3, n-6) [cytoplasm]

21. Eicosatrienoate (C20:3, n-9)  transport (ECSTEA9tb)
   eicosatrienoate (C20:3,n-9) [blood] <-> eicosatrienoate (C20:3,n-9) [cytoplasm]

22. Eicosatetraenoate (C20:4, n-3)  transport (ECSTTEA3tb)
   eicosatetraenoate (C20:4, n-3) [blood] <-> eicosatetraenoate (C20:4, n-3) [cytoplasm]

23. Eicosatetraenoate (C20:4, n-6) transport (ECSTTEA6tb)
   eicosatetraenoate (C20:4, n-6) [blood] <-> eicosatetraenoate (C20:4, n-6) [cytoplasm]

24. ethanol transport in/out via diffusion (ETOHtb)
   Ethanol [cytoplasm] <-> Ethanol [blood]

25. iron (II) transport, blood (FE2tb)
   Fe2+ [blood] + H+ [cytoplasm] <-> H+ [blood] + Fe2+ [cytoplasm]
   Genes: NM_000578.2 or NM_014585.3 or NM_000617.1

26. fructose transport (uniport: facilitated diffusion) (FRUt1b)
   D-Fructose [blood] <-> D-Fructose [cytoplasm]
   Genes: NM_003039.1 or NM_000340.1 or NM_014580.3 or NM_030807.2 or NM_001024939.1 or NM_001024938.1 or NM_207420.1

27. galactose transport (uniport) (GALt1br)
   D-Galactose [blood] <-> D-Galactose [cytoplasm]
   Genes: NM_006516.1 or NM_000340.1 or NM_006931.1 or NM_030777.3 or NM_014580.3

28. glucose transport (uniport: facilitated diffusion) (GLCt1b)
   D-Glucose [blood] <-> D-Glucose [cytoplasm]
   Genes: NM_014580.3 or NM_030807.2 or NM_001024938.1 or NM_006931.1 or NM_207420.1 or NM_153449.2 or NM_145176.2 or NM_020041.2 or NM_000340.1 or NM_030777.3 or NM_001024939.1 or NM_001001290.1 or NM_006516.1 or NM_001042.2 or NM_017585.2

29. L-glutamine reversible transport via sodium symport, blood (GLNt4rb)
   L-Glutamine [blood] + Sodium [blood] <-> L-Glutamine [cytoplasm] + Sodium [cytoplasm]
   Genes: NM_018018.2 or NM_005628.1

30. L-glutamate:Na+ symporter, blood (GLUt4b)
   L-Glutamate [blood] + Sodium [blood] <-> L-Glutamate [cytoplasm] + Sodium [cytoplasm]
   Genes: NM_004172.3 or NM_004170.4 or NM_004171.2 or NM_005071.1 or NM_006671.3

31. glycerol transport in/out via diffusion reversible (GLYCt5b)
   Glycerol [cytoplasm] <-> Glycerol [blood]
   Genes: NM_004925.3 or NM_001170.1

32. glycine reversible transport via sodium symport, blood (GLYt4rb)
   Glycine [blood] + Sodium [blood] <-> Glycine [cytoplasm] + Sodium [cytoplasm]
   Genes: NM_001077484.1 or NM_030674.2 or NM_018976.3 or NM_018018.2 or NM_007231.1

33. H2O transport via diffusion (H2Ot5b)
   H2O [blood] <-> H2O [cytoplasm]
   Genes: NM_001651.1 or NM_000486.3 or NM_004028.3 or NM_001650.4 or NM_001170.1 or NM_001652.3 or NM_080429.2 or NM_004925.3 or NM_001169.2 or NM_198098.1

34. 3-hydroxybutyrate transport in/out via proton symport, blood (HBUTt6b)
   (R)-3-Hydroxybutanoate [blood] + H+ [blood] <-> (R)-3-Hydroxybutanoate [cytoplasm] + H+ [cytoplasm]
   Genes: NM_003051.3 or NM_004696.1 or NM_001042423.1 or NM_001042422.1 or NM_004207.1 or NM_004694.2 or NM_004731.3 or NM_013356.1 or NM_004695.2

35. bicarbonate transport (Na/HCO3 cotransport), blood (HCO3_NAtb)
   Bicarbonate [blood] + Sodium [blood] <-> Bicarbonate [cytoplasm] + Sodium [cytoplasm]
   Genes: NM_021196.2 or NM_133478.1 or NM_003615.2 or NM_003759.1 or NM_001098484.1

36. hexadecanoate (C16:0) transport (HDCAtb)
   hexadecanoate (n-C16:0) [cytoplasm] <-> hexadecanoate (n-C16:0) [blood]

37. hexadecenoate (C16:1, n-7) transport (HDCEA7tb)
   hexadecenoate (C16:1, n-7) [cytoplasm] <-> hexadecenoate (C16:1, n-7) [blood]

38. L-histidine transport in via sodium symport, blood (HISt4b)
   L-Histidine [blood] + Sodium [blood] <-> L-Histidine [cytoplasm] + Sodium [cytoplasm]
   Genes: NM_018018.2 or NM_018976.3 or NM_007231.1

39. fatty acid transport via diffusion, blood (HPDCAtb)
   heptadecanoate (C17:0) [blood] <-> heptadecanoate (C17:0) [cytoplasm]

40. L-isoleucine transport via diffusion, blood (ILEt5b)
   L-Isoleucine [blood] <-> L-Isoleucine [cytoplasm]
   Genes: NM_003627.4

41. L-lactate reversible transport via proton symport (L_LACt2b)
   H+ [blood] + L-Lactate [blood] <-> H+ [cytoplasm] + L-Lactate [cytoplasm]
   Genes: NM_001042422.1 or NM_004696.1 or NM_001042423.1 or NM_003051.3 or NM_004207.1 or NM_004694.2 or NM_004731.3 or NM_013356.1 or NM_004695.2

42. L-leucine transport via diffusion, blood (LEUtb)
   L-Leucine [blood] <-> L-Leucine [cytoplasm]
   Genes: NM_003486.5 or NM_001126106.1 or NM_182728.1 or NM_003982.3 or NM_001126105.1 or NM_012244.2 or NM_003627.4

43. L-lysine transport via diffusion, blood (LYStb)
   L-Lysine [blood] <-> L-Lysine [cytoplasm]
   Genes: NM_003046.2 or NM_001008539.1 or NM_001048164.1 or NM_003045.3 or NM_018018.2 or NM_032803.3

44. mannose transport (uniport) (MANt1br)
   D-Mannose [blood] <-> D-Mannose [cytoplasm]
   Genes: NM_000340.1 or NM_006516.1

45. L-methionine transport in via sodium symport, blood (METt4rb)
   L-Methionine [blood] + Sodium [blood] <-> L-Methionine [cytoplasm] + Sodium [cytoplasm]
   Genes: NM_001077484.1 or NM_030674.2 or NM_018018.2 or NM_007231.1 or NM_018976.3

46. sodium transport in/out via proton antiport (one H+), blood (NAt7b)
   H+ [blood] + Sodium [cytoplasm] <-> Sodium [blood] + H+ [cytoplasm]
   Genes: NM_003048.3 or NM_004174.1 or NM_001011552.1 or NM_173653.1 or NM_003047.2 or NM_004594.1

47. ammonium transport via diffusion (NH4tb)
   Ammonium [blood] <-> Ammonium [cytoplasm]
   Genes: NM_016321.1 or NM_000324.1 or NM_020407.1

48. O2 transport in via diffusion (O2tb)
   O2 [blood] <-> O2 [cytoplasm]

49. Octadecanoate (n-C18:0) transport in via uniport (OCDCAtb)
   octadecanoate (n-C18:0) [cytoplasm] <-> octadecanoate (n-C18:0) [blood]

50. octadecenoate (C18:1, n-9)transport (OCDCEA9tb)
   octadecenoate (C18:1, n-9) [cytoplasm] <-> octadecenoate (C18:1, n-9) [blood]

51. Octadecatrienoate (C18:3, n-3) transport (OCDCTRA3tb)
   octadecatrienoate (C18:3, n-3) [blood] <-> octadecatrienoate (C18:3, n-3) [cytoplasm]

52. Octadecatrienoate (C18:3, n-6) transport (OCDCTRA6tb)
   octadecatrienoate (C18:3, n-6) [blood] <-> octadecatrienoate (C18:3, n-6) [cytoplasm]

53. Octadecadienoate (C18:2, n-6) transport (OCDDEA6tb)
   octadecadienoate (C18:2, n-6) [blood] <-> octadecadienoate (C18:2, n-6) [cytoplasm]

54. ornithine transport via diffusion, blood (ORNLtb)
   L-Ornithine [blood] <-> L-Ornithine [cytoplasm]
   Genes: NM_001048164.1 or NM_003046.2 or NM_018018.2 or NM_032803.3 or NM_001008539.1 or NM_003045.3

55. L-phenylalanine transport via diffusion (extracellular to cytosol) (PHEtb)
   L-Phenylalanine [blood] <-> L-Phenylalanine [cytoplasm]
   Genes: NM_182728.1 or NM_003486.5 or NM_003627.4 or NM_012244.2 or NM_018593.3

56. phosphate transport in/out via proton symporter (PIt6b)
   H+ [blood] + Phosphate [blood] <-> H+ [cytoplasm] + Phosphate [cytoplasm]
   Genes: NM_005415.3 or NM_006749.3

57. Pantothenate sodium symporter, blood (PNTOt4b)
   Sodium [blood] + (R)-Pantothenate [blood] -> Sodium [cytoplasm] + (R)-Pantothenate [cytoplasm]
   Genes: NM_021095.1

58. Na+/Proline-L symporter, blood (PROt4rb)
   Sodium [blood] + L-Proline [blood] <-> Sodium [cytoplasm] + L-Proline [cytoplasm]
   Genes: NM_001077484.1 or NM_030674.2 or NM_018976.3

59. fatty acid transport via diffusion (PTDCAtb)
   pentadecanoate (C15:0) [blood] <-> pentadecanoate (C15:0) [cytoplasm]

60. pyruvate reversible transport via proton symport, blood (PYRt2b)
   H+ [blood] + Pyruvate [blood] <-> H+ [cytoplasm] + Pyruvate [cytoplasm]
   Genes: NM_001042422.1 or NM_004207.1 or NM_004694.2 or NM_001042423.1 or NM_013356.1 or NM_004731.3 or NM_004696.1 or NM_004695.2 or NM_003051.3

61. L-serine via sodium symport, blood (SERt4rb)
   Sodium [blood] + L-Serine [blood] <-> Sodium [cytoplasm] + L-Serine [cytoplasm]
   Genes: NM_018018.2 or NM_030674.2 or NM_007231.1 or NM_018976.3 or NM_001077484.1

62. sulfate sodium symport, blood (SO3t2b)
   Sodium [blood] + Sulfite [blood] <-> Sodium [cytoplasm] + Sulfite [cytoplasm]

63. L-threonine via sodium symport, blood (THRt4rb)
   Sodium [blood] + L-Threonine [blood] <-> Sodium [cytoplasm] + L-Threonine [cytoplasm]
   Genes: NM_018018.2 or NM_030674.2 or NM_007231.1 or NM_018976.3 or NM_001077484.1

64. L-tryptophan transport, blood (TRPtb)
   L-Tryptophan [blood] <-> L-Tryptophan [cytoplasm]
   Genes: NM_012244.2 or NM_182728.1 or NM_003486.5 or NM_018593.3

65. Tetradecanoate (n-C14:0) transport in via uniport (TTDCAtb)
   tetradecanoate (C14:0) [cytoplasm] <-> tetradecanoate (C14:0) [blood]

66. tetradecenoate (C14:1, n-7) transport (TTDCEA7tb)
   tetradecenoate (C14:1, n-7) [cytoplasm] <-> tetradecenoate (C14:1, n-7) [blood]

67. L-tyrosine transport (TYRtb)
   L-Tyrosine [blood] <-> L-Tyrosine [cytoplasm]
   Genes: NM_018593.3 or NM_012244.2 or NM_182728.1 or NM_003486.5

68. Urea transport via facilitate diffusion, blood (UREAtb)
   Urea [blood] <-> Urea [cytoplasm]
   Genes: NM_020980.3 or NM_007163.3 or NM_015865.2

69. L-valine transport via diffusion, blood (VALtb)
   L-Valine [blood] <-> L-Valine [cytoplasm]
   Genes: NM_003627.4

Genes: NM_003051.3, NM_004696.1, NM_001042423.1, NM_001042422.1, NM_004207.1, NM_004694.2, NM_004731.3, NM_013356.1, NM_004695.2, NM_003038.2, NM_018018.2, NM_005628.1, NM_012244.2, NM_001048164.1, NM_001126106.1, NM_182728.1, NM_003982.3, NM_003486.5, NM_001126105.1, NM_001008539.1, NM_003046.2, NM_003045.3, NM_032803.3, NM_007231.1, NM_018976.3, NM_001077484.1, NM_030674.2, NM_004170.4, NM_004171.2, NM_004172.3, NM_005071.1, NM_020428.2, NM_001114106.1, NM_080546.2, NM_152369.2, NM_025257.1, NM_000578.2, NM_014585.3, NM_000617.1, NM_003039.1, NM_000340.1, NM_014580.3, NM_030807.2, NM_001024939.1, NM_001024938.1, NM_207420.1, NM_006516.1, NM_006931.1, NM_030777.3, NM_153449.2, NM_145176.2, NM_020041.2, NM_001001290.1, NM_001042.2, NM_017585.2, NM_006671.3, NM_004925.3, NM_001170.1, NM_001651.1, NM_000486.3, NM_004028.3, NM_001650.4, NM_001652.3, NM_080429.2, NM_001169.2, NM_198098.1, NM_021196.2, NM_133478.1, NM_003615.2, NM_003759.1, NM_001098484.1, NM_003627.4, NM_003048.3, NM_004174.1, NM_001011552.1, NM_173653.1, NM_003047.2, NM_004594.1, NM_016321.1, NM_000324.1, NM_020407.1, NM_018593.3, NM_005415.3, NM_006749.3, NM_021095.1, NM_020980.3, NM_007163.3, NM_015865.2